Pathway figure: Immune activation-related modules differentially correlated in NSCLC
Paper: Constructing module maps for integrated analysis of heterogeneous biological networks. David Amar, et al. Nucleic Acids Res. 2014 Apr;42(7):4208-4219. PMC3985673, F5
Text mining of the figure suggests these Homo sapiens genes: STRBP, FAIM, RORA, RNF144A, ABCB4, CD72, HLA-DOB, CR2, BLNK, ITK, STAP1, RASGRP3, COMA, CD28, CD2
Text mining of the figure suggests these Mus musculus genes: Strbp, Faim, Rora, Rnf144a, Abcb4, Cd72, Cr2, Blnk, Itk, Stap1, Rasgrp3, Cd28, Cd2

Caption: A pair of immune activation-related modules differentially correlated in NSCLC. (A) Two-linked modules, which are a part of the constructed module map. Nodes are genes and edges represent correlation >0.4 between the genes in the expression patterns of control class. Edges here correspond to high co-expression between two genes and do not reflect the weights in the CC or DC networks. We observe strong co-expression both within and between the modules. Nodes with black frames are related to immune activation response (six T-cell activation genes in module 11 and four B-cell activation genes in module 12). Red nodes in module 11 are targets of mir-34 family. (B) GeneMANIA analysis of the T-cell and B-cell signaling pathway genes shows that the genes of both modules are expected to interact in healthy controls. (C) The same two modules and their co-expression network in the NSCLC class. As in A, the genes within each module are highly co-expressed. In contrast to A, co-expression between the modules is completely diminished.
